Disruption of the Diurnal Cortisol Hormone Pattern by Pesticide Use in a Longitudinal Study of Farmers in Thailand
Disruption of the Diurnal Cortisol Hormone Pattern by Pesticide Use in a Longitudinal Study of Farmers in Thailand. Pornpimol Kongtip, et al. Ann Work Expo Health. 2021 May;65(4):406-417. PMC8628653, F1

Steroidogenic pathway leading to the synthesis of aldosterone and cortisol. 3βHSD, 3β-hydroxysteroiddehydrogenase; StAR, steroidogenic acute regulatory protein.

Text mining of the figure suggests these Homo sapiens genes: STAR, CYP11A1, CYP21A2, CYP11B2, CYP17A1, CYP11B1
